Mitochondrial pathway: CIV subunits
Species: Homo sapiens
Database: MitoCarta3.0 (Rath et al. 2021, PMID:33174596)
Parent terms: is a Complex IV

Members (21):
- COX7A1 (cytochrome c oxidase subunit 7A1): (inner membrane)
- COX7B2 (cytochrome c oxidase subunit 7B2): (inner membrane)
- COX6A2 (cytochrome c oxidase subunit 6A2): (inner membrane)
- COX6A1 (cytochrome c oxidase subunit 6A1): (inner membrane)
- COX7A2L (cytochrome c oxidase subunit 7A2 like): (inner membrane)
- COX6B2 (cytochrome c oxidase subunit 6B2): (inner membrane)
- COX5B (cytochrome c oxidase subunit 5B): (inner membrane)
- COX4I2 (cytochrome c oxidase subunit 4I2): (inner membrane)
- MT-CO2 (mitochondrially encoded cytochrome c oxidase II): (inner membrane)
- COX7A2 (cytochrome c oxidase subunit 7A2): (inner membrane)
- COX6C (cytochrome c oxidase subunit 6C): (inner membrane)
- MT-CO1 (mitochondrially encoded cytochrome c oxidase I): (inner membrane)
- COX7B (cytochrome c oxidase subunit 7B): (inner membrane)
- COXFA4 (cytochrome c oxidase associated subunit FA4): (inner membrane)
- COX8A (cytochrome c oxidase subunit 8A): (inner membrane)
- COX5A (cytochrome c oxidase subunit 5A): (inner membrane)
- COX6B1 (cytochrome c oxidase subunit 6B1): (inner membrane)
- COX8C (cytochrome c oxidase subunit 8C): (inner membrane)
- MT-CO3 (mitochondrially encoded cytochrome c oxidase III): (inner membrane)
- COX4I1 (cytochrome c oxidase subunit 4I1): (inner membrane)
- COX7C (cytochrome c oxidase subunit 7C): (inner membrane)
